Type: protein
Organism: Homo sapiens

Curated causal relations that act on it:
INSR (Insulin receptor) up-regulates [this protein] by binding.
  Evidence (PMID 7629118; Chlorocebus aethiops): Tyrosine phosphorylation of insulin receptor substrate-1 in vivo depends upon the presence of its pleckstrin homology region.

IGF1R (Insulin-like growth factor 1 receptor) up-regulates [this protein] by phosphorylation.
  Evidence (PMID 10471495; Homo sapiens): Our results reveal that igf-1 receptors promote beta-cell development and survival through the irs-2 signalling pathway.

IL4R (Interleukin-4 receptor subunit alpha) up-regulates [this protein] by phosphorylation.
  Evidence (PMID 12704343; Homo sapiens, T-lymphocyte, macrophage, monocyte, muscle, lung, smooth muscle): Irs-1 and a homologous protein, irs-2 (also known as 4-phosphotyrosine substrate), are recruited to phosphorylated y497 of IL-4R After ligand binding, leading to phosphorylation and activation of irs-1 and irs-2.

CREB1 (Cyclic AMP-responsive element-binding protein 1) increases the expression of [this protein] by transcriptional regulation.
  Evidence (PMID 12842910; Homo sapiens, pancreatic beta cell): Taken together, these results indicate that the [this protein] gene is a direct target for CREB action in vivo

mTORC2 (complex: MTOR, EEF1A1, PRR5, RICTOR, DEPTOR, MLST8) increases the expression of [this protein] by transcriptional regulation.
  Evidence (PMID 35065096; Homo sapiens, pancreatic beta cell): Additionally, PKA activates transducer of regulated CREB (TORC2) and cAMP response element-binding protein (CREB), which leads to beta cell proliferation through CREB- and TORC2-mediated [this protein] gene expression

NEDD4 (E3 ubiquitin-protein ligase NEDD4) up-regulates the activity of [this protein] by ubiquitination.
  Evidence (PMID 25879670; Homo sapiens): Nedd4 monoubiquitinates IRS-2, which promotes its association with Epsin1, a ubiquitin binding protein.

INSR (Insulin receptor) down-regulates the activity of [this protein] by phosphorylation at Tyr632 (YHPYPEDyGDIEIGS), Tyr628 (PKVAYHPyPEDYGDI).
  Evidence (PMID 9195949; in vitro): Tyr624 and Tyr628 are involved in the interaction between the IR and the KRLB domain of IRS-2, including tyrosine phosphorylation, and Tyr628 seems to be more important than Tyr624 in this process. the binding between the insulin receptor and the KRLB domain of IRS-2 results in tyrosine phosphorylation of the KRLB domain, and this leads to decreased binding of IRS-2 to the insulin receptor.

APC-c (complex: CDC27, CDC16, CDC26, ANAPC13, ANAPC1, ANAPC11, CDC23, ANAPC7, ANAPC5, ANAPC4, ANAPC2, ANAPC10) destabilizes [this protein] by polyubiquitination.
  Evidence (PMID 32554797; Homo sapiens, HeLa cell): We conducted an unbiased proteomic screen to uncover novel substrates of the Anaphase Promoting Complex/Cyclosome (APC/C), a ubiquitin ligase that controls the abundance of key cell cycle regulators. We found that [this protein] levels are regulated by APC/C activity and that [this protein] is a direct APC/C target in G1 Consistent with the APC/C's role in degrading cell cycle regulators. Consistent with this observation, we found that APC/C inhibition decreased the polyubiquitylation of HA-tagged [this protein] in HeLa cells treated with MG132 (Fig. 2G).

Regulated entity: IRS2
Identifier: Q9Y4H2
Protein name: Insulin receptor substrate 2